Slc6a14 (MGI:MGI:1890216)
GO-CAM causal activity model. Organism: Mus musculus.

Annotated activities:
- Slc6a14 has amine transmembrane transporter activity [sequence similarity: PMID 10446133]
Other statements:
- Slc6a14 (located in plasma membrane) [sequence similarity: PMID 10446133]